MNXR175292: Vibrio fischeri luciferase

Reaction: FMNH2 + Aldehydes + O2 = FMN + hn + Carboxylates + H2O
Not balanced or not checked.
Compounds:
- FMNH2 (MNXM1107623; chebi:57618), C17H21N4O9P, charge -2, SMILES CC1=C(C)C=C2C(=C1)NC1=C(NC(=O)NC1=O)N2C[C@H](O)[C@H](O)[C@H](O)COP(=O)([O-])[O-]
- Aldehydes (MNXM491164; seedM:cpd22319), CHO*, charge 0, SMILES [*]C([H])=O
- O2 (MNXM735438; chebi:15379), O2, charge 0, SMILES O=O
- FMN (MNXM1364147; chebi:17621), C17H21N4O9P, charge 0, SMILES CC1=C(C)C=C2C(=C1)N=C1C(=O)NC(=O)N=C1N2C[C@H](O)[C@H](O)[C@H](O)COP(=O)(O)O
- hn (MNXM162292; keggC:C00205)
- Carboxylates (MNXM496984; seedM:cpd26675), CHO2*, charge 0, SMILES [*]C(=O)O[H]
- H2O (WATER; mnx:WATER), H2O, charge 0, SMILES [H]O[H]
EC numbers: 1.14.14.3 (bacterial luciferase)

The same reaction in each source database:
- ModelSEED rxn19132 (Vibrio fischeri luciferase; ALKANAL-MONOOXYGENASE-FMN-LINKED-RXN.c; aldehyde monooxygenase; aldehydel,FMNH2:oxygen oxidoreductase (1-hydroxylating, luminescing); alkanal monooxygenase (FMN); alkanal,FMNH2:oxygen oxidoreductase (1-hydroxylating, luminescing); alkanal,reduced-FMN:oxygen oxidoreductase (1-hydroxylating, luminescing); bacterial luciferase; luciferase): O2 + FMNH2 + Aldehydes = H2O + FMN + H+ + hn + Carboxylates
